sodium nitrate
Homo sapiens, Comparative Toxicogenomics Database, MeSH C031618

Effects on cell and tissue processes:
- sodium nitrate inhibits the reaction [Sodium Chloride deficiency results in increased monoatomic ion transport], in Erythrocytes, Cells, Cultured (PMID 3826359)
